3-(1-azepanylsulfonyl)-N-(3-bromphenyl)benzamide
Rattus norvegicus, Comparative Toxicogenomics Database, MeSH C000603971

3-(1-azepanylsulfonyl)-N-(3-bromphenyl)benzamide results in decreased expression of mRNA:
- Hmgcr, Hmgcs1 (PMID 21370928)

3-(1-azepanylsulfonyl)-N-(3-bromphenyl)benzamide results in decreased localization of protein:
- Srebf2 (PMID 21370928)

Interactions in context:
- 3-(1-azepanylsulfonyl)-N-(3-bromphenyl)benzamide inhibits the reaction [Sevoflurane results in increased expression of CCL2 protein] (PMID 31713761)
- 3-(1-azepanylsulfonyl)-N-(3-bromphenyl)benzamide inhibits the reaction [Sevoflurane results in increased expression of IL1B protein] (PMID 31713761)
- 3-(1-azepanylsulfonyl)-N-(3-bromphenyl)benzamide inhibits the reaction [Sevoflurane results in increased expression of NOS2 protein] (PMID 31713761)
- 3-(1-azepanylsulfonyl)-N-(3-bromphenyl)benzamide inhibits the reaction [Sevoflurane results in increased expression of TNF protein] (PMID 31713761)

Effects on cell and tissue processes:
- 3-(1-azepanylsulfonyl)-N-(3-bromphenyl)benzamide inhibits the reaction [Sevoflurane results in decreased cognition], in Hippocampus (PMID 31713761)
- 3-(1-azepanylsulfonyl)-N-(3-bromphenyl)benzamide inhibits the reaction [Sevoflurane results in decreased learning or memory], in Hippocampus (PMID 31713761)
- 3-(1-azepanylsulfonyl)-N-(3-bromphenyl)benzamide inhibits the reaction [Sevoflurane results in increased microglial cell activation], in Hippocampus, Microglia (PMID 31713761)
- [3-(1-azepanylsulfonyl)-N-(3-bromphenyl)benzamide results in increased negative regulation of cholesterol biosynthetic process] which results in decreased abundance of Cholesterol, in Neurons, Cells, Cultured (PMID 21370928)
- 3-(1-azepanylsulfonyl)-N-(3-bromphenyl)benzamide inhibits the reaction [Sevoflurane results in increased positive regulation of cytokine production involved in inflammatory response], in Hippocampus, Microglia (PMID 31713761)
